MNXR150367: dihomomethionine,[NADPH---hemoprotein reductase]:oxygen oxidoreductase

Reaction: CO2 + (E)-5-(methylsulfanyl)pentanal oxime + 2 [Oxidized NADPH---hemoprotein reductase] + 3 H2O = 2 [Reduced NADPH---hemoprotein reductase] + L-dihomomethionine + 2 O2
Not balanced or not checked.
Compounds:
- CO2 (MNXM13; chebi:16526), CO2, charge 0, SMILES O=C=O
- (E)-5-(methylsulfanyl)pentanal oxime (MNXM3510; chebi:134682), C6H13NOS, charge 0, SMILES CSCCCC/C=N/O
- [Oxidized NADPH---hemoprotein reductase] (MNXM729103; keggC:C03161)
- H2O (WATER; mnx:WATER), H2O, charge 0, SMILES [H]O[H]
- [Reduced NADPH---hemoprotein reductase] (MNXM728239; keggC:C03024)
- L-dihomomethionine (MNXM730703; chebi:134632), C7H15NO2S, charge 0, SMILES CSCCCC[C@H]([NH3+])C(=O)[O-]
- O2 (MNXM735438; chebi:15379), O2, charge 0, SMILES O=O
EC numbers: 1.14.14.42 (homomethionine N-monooxygenase)

The same reaction in each source database:
- KEGG R08670 (dihomomethionine,[NADPH---hemoprotein reductase]:oxygen oxidoreductase): Dihomomethionine + 2 [Reduced NADPH---hemoprotein reductase] + 2 Oxygen <=> 5-Methylthiopentanaldoxime + 2 [Oxidized NADPH---hemoprotein reductase] + CO2 + 3 H2O
